RHEA:72963: acetoacetate(out) + 2 Na(+)(out) = acetoacetate(in) + 2 Na(+)(in)

Left side:
- acetoacetate (outside): CHEBI:13705; formula C4H5O3, charge -1; SMILES CC(=O)CC(=O)[O-]
- 2 x Na(+) [sodium(1+)] (outside): CHEBI:29101; formula Na, charge 1; SMILES [Na+]
Right side:
- acetoacetate (inside): CHEBI:13705; formula C4H5O3, charge -1; SMILES CC(=O)CC(=O)[O-]
- 2 x Na(+) [sodium(1+)] (inside): CHEBI:29101; formula Na, charge 1; SMILES [Na+]
Reaction SMILES (left to right): CC(=O)CC(=O)[O-].[Na+].[Na+]>>CC(=O)CC(=O)[O-].[Na+].[Na+]
Status: approved, transport across a membrane, chemically balanced.

Enzymes curated in Swiss-Prot (5 proteins, 5 organisms):
- Danio rerio (Zebrafish) (Brachydanio rerio): slc5a8, Sodium-coupled monocarboxylate transporter 1 (Q3ZMH1; experimental; PMID:17255103)
- Homo sapiens (Human): SLC5A8, Sodium-coupled monocarboxylate transporter 1 (Q8N695; experimental; PMID:16805814)
- Mus musculus (Mouse): Slc5a8, Sodium-coupled monocarboxylate transporter 1 (Q8BYF6; by similarity)
- Xenopus laevis (African clawed frog): slc5a8, Sodium-coupled monocarboxylate transporter 1 (Q7SYH5; by similarity)
- Xenopus tropicalis (Western clawed frog) (Silurana tropicalis): slc5a8, Sodium-coupled monocarboxylate transporter 1 (Q5BL81; by similarity)

Literature: PMID:16805814, PMID:17255103
